Text mining of the figure suggests these Homo sapiens genes: VEGFC, VEGFA, VEGFB, NFKB1, PGF, VEGFD, VCP

Caption: Under normal conditions, optimal activation of UPP balances Nrf2 and IκB (endogenous inhibitor of NF-κB) levels so that there is no induction of antioxidant and inflammatory pathways. While in a normal healthy young person, exposure to infection, cigarette smoke or injury induces oxidative stress that results in optimal activation of proteasomal pathway via Nrf2 resulting in increased NF-κB-mediated stress response that is balanced by induction of protective Nrf2 response. Notably, the UPP modification (inherent and/or environmental insult or age-related change) induces degradation of both IκB and Nrf2. The lack of compensatory antioxidant gene activation and chronic NF-κB activation, thus resulting in persistent oxidative stress and chronic inflammation. The inability to regulate protein degradation machinery and aberrant-autophagy results in fatal disease.ARE: Antioxidant response element; HIF: Hypoxia-inducible factor; Nrf2: Nuclear factor erythroid 2-related factor 2; Ub: Ubiquitin; UPR: Ubiquitin proteasome response; VCP: Valosin containing protein; VEGF: Vascular endothelial growth factor.
Paper: The case for therapeutic proteostasis modulators. Neeraj Vij. Expert Opin Ther Targets. ;15(3):233-236. PMC3401941, F1
Pathway figure: The case for therapeutic proteostasis modulators
